A lipid-related gene of Mus musculus (LIPID MAPS Proteome Database).

EC Number: 3.1.1.4
Catalytic Activity: Phosphatidylcholine + H(2)O = 1- acylglycerophosphocholine + a carboxylate. {ECO:0000255 PROSITE- ProRule:PRU10035, ECO:0000255 PROSITE-ProRule:PRU10036}.
Cofactor: Name=Ca(2+); Xref=ChEBI:CHEBI:29108; Evidence={ECO:0000250}; Note=Binds 1 Ca(2+) ion per subunit. {ECO:0000250};
Function: PA2 catalyzes the calcium-dependent hydrolysis of the 2- acyl groups in 3-sn-phosphoglycerides. This isozyme hydrolyzes L- alpha-palmitoyl-2-oleoyl phosphatidylcholine more efficiently than L-alpha-1-palmitoyl-2-arachidonyl phosphatidylcholine, L-alpha-1- palmitoyl-2-arachidonyl phosphatidylethanolamine or L-alpha-1- stearoyl-2-arachidonyl phosphatidylinositol (By similarity). {ECO:0000250}.
Ptm: This enzyme lacks one of the seven disulfide bonds found in similar PA2 proteins.
Similarity: Belongs to the phospholipase A2 family. {ECO:0000305}.
Subcellular Location: Secreted {ECO:0000269 PubMed:10531350}. Membrane {ECO:0000269 PubMed:10531350}. Note=Also associated with various membranous organelles including the Golgi apparatus, nuclear envelope, and plasma membrane.
KEGG pathways: Fat digestion and absorption; Ras signaling pathway
GO function: calcium ion binding (IEA); phospholipase A2 activity (IDA); receptor binding (IPI)
GO process: arachidonic acid secretion (IDA); lipid catabolic process (IEA); phospholipid metabolic process (IDA)
GO component: cell surface (IDA); extracellular region (IEA); membrane (IEA)
Domains: Phospholipase A2; Phospholipase A2 domain; Phospholipase A2, active site

Name of this entry: Pla2g5, phospholipase A2, group V (Mus musculus).